microRNA: hsa-miR-4524a-5p
Species: Mus musculus
Database: miRTarBase
Content: experimentally tested microRNA to target interactions; genes are those of the organism named

Weak evidence from HITS-CLIP聽, PMID 24038734 (2):
Cask Txlna
